# Dynactin complex
Organism: Schizosaccharomyces pombe 972h-
Complex Portal accession: CPX-26387

Recruited to autoinhibited dynein, a retrograde microtubule motor complex to activate the processive, unidirectional movement of dynein. Required for intracellular transport by dynein by localizing cytoplasmic dynein to its proper intracellular cargo and modulating dynein motor activity. Dynactin increases the run length of single dynein motors, but does not alter the directionality of dynein movement.

Gene Ontology: dynein-driven meiotic oscillatory nuclear movement (GO:0030989); actin cytoskeleton (GO:0015629); dynactin complex (GO:0005869)

Components:
- mug5 (Meiotically up-regulated gene 5 protein, UniProt O13715)
- ssm4 (Microtubule-associated protein ssm4, UniProt O42667)
- arp1 (Centractin, UniProt O94630)
- mug1 (Meiotically up-regulated gene 1 protein, UniProt Q9USP4)

Evidence: biological system reconstruction evidence based on inference from background scientific knowledge used in manual assertion (ECO:0005547)
References: PMID 15509865, PMID 25736293